Pathway figure: Proposed metabolic pathway of glycerophosphodiesters by UgpQ and GlpQ in E
Paper: Escherichia coli Cytosolic Glycerophosphodiester Phosphodiesterase (UgpQ) Requires Mg2+, Co2+, or Mn2+ for Its Enzyme Activity . Noriyasu Ohshima, et al. J Bacteriol. 2008 Feb;190(4):1219-1223. PMC2238210, F5

Caption: Proposed metabolic pathway of glycerophosphodiesters by UgpQ and GlpQ in E. coli. GPD, glycerophosphodiesters; IM, inner membrane; OM, outer membrane; R-OH, ethanolamine, glycerol, choline, serine, inositol, etc.
